Organism: Burkholderia orbicola (strain AU 1054)

Sub-pathway: protein N(6)-(lipoyl)lysine from octanoyl-[acyl-carrier-protein]
Step 1 of 2: Octanoyltransferase, gene lipB (Bcen_2273), UniProt Q1BT81, EC 2.3.1.181
  octanoyl-[ACP] + L-lysyl-[protein] = N(6)-octanoyl-L-lysyl-[protein] + holo-[ACP] + H(+) [RHEA:17665]
  Location: Cytoplasm
  Function: Catalyzes the transfer of endogenously produced octanoic acid from octanoyl-acyl-carrier-protein onto the lipoyl domains of lipoate-dependent enzymes. Lipoyl-ACP can also act as a substrate although octanoyl-ACP is likely to be the physiological substrate.
  Evidence for the pathway: by sequence model

Pathway: protein lipoylation via endogenous pathway (protein modification) in Burkholderia orbicola (strain AU 1054).
